ERK cascade ( CD4 T cell receptor signaling )

Organism: Homo sapiens
Source: INOH (Pathway Commons 12) MI0019239

Evidence (PubMed): 15541651, 12461567, 15220003

Steps in order:

Step 1: Phosphorylation reaction
Inputs: MEK1/2(MKK1/2)
Outputs: MEK1/2(MKK1/2)_p {phosphorylated}
Location: plasma membrane (extrinsic to internal side of plasma membrane)
Enzyme or catalyst: Raf_act
Where:
  MEK1/2(MKK1/2): family of Homo sapiens MAP2K2, MAP2K1; Caenorhabditis elegans mek-2; Drosophila melanogaster Dsor1
  MEK1/2(MKK1/2)_p: family of Homo sapiens MAP2K2, MAP2K1; Caenorhabditis elegans mek-2; Drosophila melanogaster Dsor1
  Raf_act: family of Homo sapiens RAF1, BRAF, ARAF; Caenorhabditis elegans lin-45; Drosophila melanogaster Raf
Evidence (PubMed): 15541651, 12461567, 15220003
Follows, from another pathway: Raf activation signaling (through RasGRP) ( CD4 T cell receptor signaling ); Raf activation signaling (through Grb2 and Sos) ( CD4 T cell receptor signaling )
Followed by: step 2

Step 2: Phosphorylation reaction
Inputs: ERK
Outputs: ERK_p
Location: plasma membrane (extrinsic to internal side of plasma membrane)
Enzyme or catalyst: MEK1/2(MKK1/2)_p {phosphorylated}
Where:
  ERK: family of Homo sapiens MAPK3, MAPK1; Caenorhabditis elegans mpk-1; Drosophila melanogaster rl
  ERK_p: family of Homo sapiens MAPK3, MAPK1; Caenorhabditis elegans mpk-1; Drosophila melanogaster rl
Evidence (PubMed): 15541651, 12461567, 15220003

Genes (7): ARAF, BRAF, MAP2K1, MAP2K2, MAPK1, MAPK3, RAF1
Caenorhabditis elegans genes: lin-45, mek-2, mpk-1
Drosophila melanogaster genes: Dsor1, Raf, rl